The abscisic acid (ABA)-dependent gene regulatory pathway in rice
Plant adaptation to drought stress. Supratim Basu, et al. F1000Res. 2016;5:F1000 Faculty Rev-1554. PMC4937719, F1

This pathway is required for drought stress tolerance and grain yield under drought. The drought stress ABA-dependent signal is shown perceived directly by the regulatory genes described in the text, followed by transcriptional regulation of downstream genes and underlying stress response mechanisms. Genes regulating drought tolerance (DT) at the vegetative stage are shaded green, and genes regulating DT and grain yield under drought are shaded orange. The resulting phenotypes are represented for DT at the vegetative level only (green diamonds), or DT and grain yield (orange diamonds). The genes described here are OsGH3 , OsNAP, OsABI2 , AP37 , OsPP2C09, OsPP2C06 , OsPYL/ RCAR5, OsSIDP366 , OsMYB48 , OsRK1 , Oshox22 , SNAC2 , , OsOAT , OsbZIP23 , SNAC1 , OsEREBP1 , OsbZIP71 , OsbZIP46 , OsABI5 , DSM2 , AREB2 , OsSRO1c , and OsABA8OX3 .

Automatic matches of the figure's words to Homo sapiens gene names (unchecked): HES5, HES3, HES1, HES7, ADA, HES2, HES6, HES4
